(E)-cinnamaldehyde + hydrogen cyanide = (2S,3E)-2-hydroxy-4-phenylbut-3-enenitrile
Rhea reaction RHEA:77507

Participants:
- (E)-cinnamaldehyde: CHEBI:16731; formula C9H8O, charge 0; SMILES O=C/C=C/c1ccccc1
- hydrogen cyanide: CHEBI:18407; formula CHN, charge 0; SMILES C#N
- (2S,3E)-2-hydroxy-4-phenylbut-3-enenitrile: CHEBI:197325; formula C10H9NO, charge 0; SMILES N#C[C@@H](O)/C=C/c1ccccc1
Reaction SMILES (left to right): O=C/C=C/C1=CC=CC=C1.C#N>>N#C[C@@H](O)/C=C/C1=CC=CC=C1
Status: approved, chemically balanced.
Gene Ontology function: GO:0052892 aromatic (S)-hydroxynitrile lyase activity
Comment: Published in: Schmidt, M., Herve, S., Klempier, N. and Griengl, H. Preparation of optically active cyanohydrins using the (S)-hydroxynitrile lyase from Hevea brasiliensis. Tetrahedron 52 (1996) 7833–7840 DOI=10.1016/0040-4020(96)00354-7
Specific form of: an aromatic (S)-hydroxynitrile = an aromatic aldehyde + hydrogen cyanide (RHEA:54660)

Enzymes curated in Swiss-Prot (1 proteins, 1 organisms):
- Hevea brasiliensis (Para rubber tree) (Siphonia brasiliensis): HNL, (S)-hydroxynitrile lyase (P52704; experimental)
